Gng8
Organism: Mus musculus
Protein name: Guanine nucleotide-binding protein G(I)/G(S)/G(O) subunit gamma-8

Receptors in cell-cell communication lists:
Kcnj6 (G protein-activated inward rectifier potassium channel 2): listed by CellTalkDB; PMID 27074662